Caption: A schematic representation illustrating the regulation of muscle protein synthesis and degradation with the contribution of chronic liver disease to sarcopenia. AKT, protein kinase B; FOXO, Forkhead box O; GCN2, general control non-depressed 2; GH, growth hormone; IGF-1, insulin growth factor-1; mTORC1, mammalian target of rapamycin complex 1; NF-κB, nuclear factor-κB; UPP, ubiquitin–proteasome pathway.
Paper: Emerging Treatment Options for Sarcopenia in Chronic Liver Disease. Yun Kim. Life (Basel). 2021 Mar;11(3):250. PMC8002763, F1
Pathway figure: Schematic representation illustrating the regulation of muscle protein synthesis and degradation with the contribution of chronic liver disease to sarcopenia
